DNA replication
Bos taurus pathway, WikiPathways WP983
This pathway was inferred from Homo sapiens pathway WP466 with a 95.0% conversion rate.
Classified as: DNA replication pathway

Studies in the past decade have suggested that the basic mechanism of DNA replication initiation is conserved in all kingdoms of life. Initiation in unicellular eukaryotes, in particular Saccharomyces cerevisiae (budding yeast), is well understood, and has served as a model for studies of DNA replication initiation in multicellular eukaryotes, including humans. In general terms, the first step of initiation is the binding of the replication initiator to the origin of replication. The replicative helicase is then assembled onto the origin, usually by a helicase assembly factor. Either shortly before or shortly after helicase assembly, some local unwinding of the origin of replication occurs in a region rich in adenine and thymine bases (often termed a DNA unwinding element, DUE). The unwound region provides the substrate for primer synthesis and initiation of DNA replication. The best-defined eukaryotic origins are those of S. cerevisiae, which have well-conserved sequence elements for initiator binding, DNA unwinding and binding of accessory proteins. In multicellular eukaryotes, unlike S. cerevisiae, these loci appear not to be defined by the presence of a DNA sequence motif. Indeed, choice of replication origins in a multicellular eukaryote may vary with developmental stage and tissue type. In cell-free models of metazoan DNA replication, such as the one provided by Xenopus egg extracts, there are only limited DNA sequence specificity requirements for replication initiation. Source description: http://www.reactome.org/content/detail/69306.

Steps of the pathway (the order is not curated; it follows the arrows of the diagram):
1. Cdc6; Orc complex -> Cdc6; Orc complex; Cdt1 (promoted by (GMNN, CDT1), Geminin (UBC, UBA52))
2. Cdc6; Orc complex; Cdt1 -> Mcm5; Mcm6; Mcm3; Cdt1; Orc complex; Mcm2; Mcm10; Mcm7; Cdc6; Mcm4 (promoted by (MCM5, MCM6, MCM2, MCM7, MCM4, MCM3))
3. Mcm5; Mcm6; Mcm3; Cdt1; Orc complex; Mcm2; Mcm10; Mcm7; Cdc6; Mcm4 -> Mcm4; Mcm3; Mcm2; Orc complex; Mcm10; Cdt1; Mcm5; Cdc6; Mcm7; Mcm6 (promoted by MCM10)
4. ORC3 -> Orc3; Orc2 (promoted by ORC2)
5. Orc3; Orc2 -> Orc3; Orc5; Orc2 (promoted by ORC5L)
6. Pre-replicative complex -> Phosphorylation of Mcm 2-7 complex + Cdt1 (promoted by (CDC7L1, DBF4, CDK2))
7. Phosphorylation of Mcm 2-7 complex -> DNA polymerase alpha: primase: origin complex (promoted by Primase (PRIM1, PRIM2), CDC45L, (POLE2, POLE), DNA Polymerase A (POLA2, POLA1), (RPA1, RPA4, RPA2, RPA3))
8. DNA polymerase alpha: primase: origin complex + (UTP, CTP, ATP, GTP) -> RNA Primer
9. RNA Primer + (dGTP, dATP, dCTP, dUTP) -> RNA primer-DNA primer
10. Phosphorylated Cdc6 -> Ubiquitinated Cdc6 (promoted by Ubiquitin)
11. Ubiquitinated Cdc6 -> Degraded by proteasome in cytosol
12. Pre-replicative complex + ATP -> Mcm 4,6,7 trimer forms and associates with the replication fork + ADP + Phosphorylated Cdc6 + Phosphorylated Orc1
13. Phosphorylated Orc1 -> Ubiquitinated Orc1 (promoted by Ubiquitin)
14. Ubiquitinated Orc1 -> Degraded by proteasome in cytosol
15. RNA primer-DNA primer -> RFC Heteropentamer: RNA primer-DNA primer + p58; p49; p70; p180 (promoted by (RFC1, RFC4, RFC5, RFC3, RFC2))
16. RFC Heteropentamer: RNA primer-DNA primer + ATP -> RFC Heteropentamer: RNA primer-DNA primer PCNA homotrimer (promoted by PCNA)
17. RFC Heteropentamer: RNA primer-DNA primer PCNA homotrimer -> RNA primer-DNA primer: origin duplex:PCNA + RFC36; RFC38; RFC140; RFC40; RFC37

Gene products (42): ORC5, RFC1, POLD2, RFC4, RPA1, PCNA, ORC6, MCM5, CDC45, CDC7, GMNN, UBC, POLD4, MCM6, CDT1, RFC5, RPA4, DBF4, RPA2, POLD1, MCM2, CDK2, RPA3, PRIM1, PRIM2, ORC2, RFC3, MCM10, POLD3, POLA2, ORC4, MCM7, MCM4, POLE2, UBA52, CDC6, ORC3, POLE, ORC1, RFC2, MCM3, POLA1

Small molecules: ADP, UTP, dGTP, CTP, ATP, dATP, GTP, dCTP, dUTP

Diagram labels: 1. Assembly of the pre-replicative complex; Origin; Cdt1; 2. Activation of the pre-replicative complex; 3. DNA replication initiation; 4. Switching of origins to post-replicative state; 5. Leading/lagging strand synthesis